Pathway figure: Intracellular pathways targeted by disease pathogenesis in FTLD
Paper: RNA Binding Proteins and the Pathogenesis of Frontotemporal Lobar Degeneration. Jeffrey W. Hofmann, et al. Annu Rev Pathol. 2019 Jan 24;14:469-495. PMC6731550, F4
Automatic matches of the figure's words to Homo sapiens gene names (unchecked): C9orf72, SQSTM1, WDR41, UBQLN2, SMCR8, OPTN, VCP
Automatic matches of the figure's words to Mus musculus gene names (unchecked): C9orf72, Sqstm1, Wdr41, Ubqln2, Smcr8, Optn, Vcp, pr

Caption: Intracellular pathways targeted by disease pathogenesis in FTLD. The most common genetic mutation in FTLD is caused by (GGGGCC)n hexanucleotide repeat expansion in the C9orf72 gene. C9orf72 mutations are known to generate RNA foci, which reside primarily in the nucleus. In addition, C9orf72 mutations use RAN-mediated translation to generate DPRs that disrupt the nuclear pore complex and interfere with liquid droplet formation. Finally, the protein product of C9orf72 has been detected in complex with WDR41 and SMCR8 as regulating the initiation of autophagy and the formation of autophagosomes. Several other FTLD genes, including SQSTM1, UBQLN2, OPTN, and VCP, have also been implicated in autophagy and the formation of autophagosomes. GRN, another major FTLD gene, encodes progranulin, a glycoprotein that can be either secreted and endocytosed or directly transported to the endolysosomal pathway where it regulates the formation, turnover, and possibly the exophagy of lysosomes. Abbreviations: DPR, dipeptide repeat; FTLD, frontotemporal lobar degeneration; MVB, multivesicular body; RAN, repeat-associated non-ATG.
